Pyruvate metabolism I: anaplerotic reactions, PEP (SEED subsystem)

A scenario is the conversion of a defined substrate into a defined product. Each reaction list is pooled over the scenarios named above it and their alternative paths, so a single conversion may use only some of its reactions.

Scenarios: Malate to Pyruvate (2 paths); Oxaloacetate to Phosphoenolpyruvate (5 paths); Pyruvate to Malate (2 paths)
  NAD + L-Malate <=> NADH + CO2 + Pyruvate (EC 1.1.1.38, 1.1.1.39)
  H2O + ATP + Pyruvate <=> Phosphate + AMP + Phosphoenolpyruvate + 2 H+ (EC 2.7.9.2)
  H2O + CO2 + Phosphoenolpyruvate => Phosphate + Oxaloacetate + H+ (EC 4.1.1.31)
  Oxaloacetate + H+ => CO2 + Pyruvate (EC 1.1.1.38, 1.1.1.40, 4.1.1.112)
  ATP + Pyruvate <=> ADP + Phosphoenolpyruvate + H+ (EC 2.7.1.40)
  ATP + Phosphate + Pyruvate <=> PPi + AMP + Phosphoenolpyruvate + H+ (EC 2.7.9.1)
  ATP + Oxaloacetate <=> ADP + CO2 + Phosphoenolpyruvate (EC 4.1.1.49)
  PPi + Oxaloacetate <=> Phosphate + CO2 + Phosphoenolpyruvate (EC 4.1.1.38)
  Oxaloacetate + GTP <=> CO2 + GDP + Phosphoenolpyruvate (EC 4.1.1.32)
  NAD + D-Malate <=> NADH + CO2 + Pyruvate (EC 1.1.1.83)
  ATP + Pyruvate + H2CO3 <=> ADP + Phosphate + Oxaloacetate + H+ (EC 6.4.1.1)
  NADP + L-Malate <=> NADPH + CO2 + Pyruvate (EC 1.1.1.40)

Scenarios: Oxaloacetate to Pyruvate; Phosphoenolpyruvate to Oxaloacetate (4 paths)
  NAD + L-Malate <=> NADH + CO2 + Pyruvate (EC 1.1.1.38, 1.1.1.39)
  H2O + ATP + Pyruvate <=> Phosphate + AMP + Phosphoenolpyruvate + 2 H+ (EC 2.7.9.2)
  H2O + CO2 + Phosphoenolpyruvate => Phosphate + Oxaloacetate + H+ (EC 4.1.1.31)
  Oxaloacetate + H+ => CO2 + Pyruvate (EC 1.1.1.38, 1.1.1.40, 4.1.1.112)
  ATP + Phosphate + Pyruvate <=> PPi + AMP + Phosphoenolpyruvate + H+ (EC 2.7.9.1)
  ATP + Oxaloacetate <=> ADP + CO2 + Phosphoenolpyruvate (EC 4.1.1.49)
  PPi + Oxaloacetate <=> Phosphate + CO2 + Phosphoenolpyruvate (EC 4.1.1.38)
  Oxaloacetate + GTP <=> CO2 + GDP + Phosphoenolpyruvate (EC 4.1.1.32)
  NAD + D-Malate <=> NADH + CO2 + Pyruvate (EC 1.1.1.83)
  ATP + Pyruvate + H2CO3 <=> ADP + Phosphate + Oxaloacetate + H+ (EC 6.4.1.1)
  NADP + L-Malate <=> NADPH + CO2 + Pyruvate (EC 1.1.1.40)